Pex5 (MGI:MGI:1098808)
Organism: Mus musculus
Type: Gene Ontology causal activity model

Annotated activities:
- Pex5 acts causally upstream of or within positive regulation of multicellular organism growth [PMID 10653000]
- Pex5 acts causally upstream of or within fatty acid beta-oxidation (occurs in metanephros) [PMID 9288097]
- Pex5 acts causally upstream of or within fatty acid beta-oxidation (occurs in liver; occurs in hepatocyte) [PMID 17442273]
- Pex5 acts causally upstream of or within neuron migration [PMID 14586000]
- Pex5 acts causally upstream of or within mitochondrial membrane organization (occurs in adrenal cortex zone; occurs in cardiac muscle myoblast) [PMID 11583975]
- Pex5 acts causally upstream of or within cell development (occurs in liver; occurs in hepatocyte) [PMID 9288097]
- Pex5 acts causally upstream of or within mitochondrial membrane organization (occurs in hepatocyte; occurs in right lung middle lobe lobar bronchus) [PMID 11583975]
- Pex5 acts causally upstream of or within endoplasmic reticulum organization (occurs in liver; occurs in hepatocyte) [PMID 15732085]
- Pex5 acts causally upstream of or within cerebral cortex cell migration (occurs in neocortex; results in movement of CNS neuron (sensu Vertebrata)) [PMID 9288097]
- Pex5 acts causally upstream of or within cerebral cortex neuron differentiation (occurs in neocortex; results in acquisition of features of CNS neuron (sensu Vertebrata)) [PMID 9288097]
- Pex5 acts causally upstream of or within mitochondrial membrane organization (occurs in hepatocyte; occurs in adrenal cortex) [PMID 11583975]
- Pex5 acts causally upstream of or within mitochondrion organization (occurs in liver; occurs in hepatocyte) [PMID 15732085]
- Pex5 acts causally upstream of or within mitochondrial membrane organization (occurs in hepatocyte; occurs in heart) [PMID 11583975]
- Pex5 acts causally upstream of or within peroxisome organization (occurs in epithelial cell) [PMID 9288097]
- Pex5 acts causally upstream of or within neuron migration (occurs in neocortex; results in movement of CNS neuron (sensu Vertebrata)) [PMID 9288097]
- Pex5 acts causally upstream of or within mitochondrial membrane organization (occurs in epithelial cell; occurs in liver) [PMID 11583975]
- Pex5 acts causally upstream of or within mitochondrial membrane organization (occurs in renal proximal tubule; occurs in epithelial cell) [PMID 11583975]
- Pex5 acts causally upstream of or within peroxisome organization (occurs in hepatocyte; occurs in liver) [PMID 9288097]
- Pex5 acts causally upstream of or within very long-chain fatty acid metabolic process (occurs in brain) [PMID 10653000]
- Pex5 acts causally upstream of or within protein targeting to peroxisome [PMID 11792727]
- Pex5 acts causally upstream of or within mitochondrial membrane organization (occurs in hepatocyte; occurs in adrenal cortex zone) [PMID 11583975]
- Pex5 acts causally upstream of or within mitochondrial membrane organization (occurs in right lung middle lobe lobar bronchus; occurs in epithelial cell) [PMID 11583975]
- Pex5 acts causally upstream of or within mitochondrial membrane organization (occurs in epithelial cell; occurs in adrenal cortex) [PMID 11583975]
- Pex5 acts causally upstream of or within mitochondrial membrane organization (occurs in right lung middle lobe lobar bronchus; occurs in cardiac muscle myoblast) [PMID 11583975]
- Pex5 acts causally upstream of or within neuromuscular process [PMID 9288097]
- Pex5 acts causally upstream of or within mitochondrial membrane organization (occurs in cardiac muscle myoblast; occurs in renal proximal tubule) [PMID 11583975]
- Pex5 acts causally upstream of or within peroxisome organization (occurs in liver; occurs in hepatocyte) [PMID 15732085]
- Pex5 acts causally upstream of or within mitochondrial membrane organization (occurs in hepatocyte; occurs in liver) [PMID 11583975]
- Pex5 acts causally upstream of or within mitochondrial membrane organization (occurs in heart; occurs in epithelial cell) [PMID 11583975]
- Pex5 acts causally upstream of or within peroxisome organization [PMID 14586000]
- Pex5 acts causally upstream of or within not isoprenoid biosynthetic process (occurs in fibroblast) [PMID 11420171]
- Pex5 acts causally upstream of or within mitochondrial membrane organization (occurs in adrenal cortex zone; occurs in epithelial cell) [PMID 11583975]
- Pex5 acts causally upstream of or within fatty acid beta-oxidation (occurs in liver) [PMID 9288097]
- Pex5 acts causally upstream of or within mitochondrial membrane organization (occurs in heart; occurs in cardiac muscle myoblast) [PMID 11583975]
- Pex5 acts causally upstream of or within fatty acid beta-oxidation (occurs in brain) [PMID 9288097]
- Pex5 acts causally upstream of or within mitochondrial membrane organization (occurs in cardiac muscle myoblast; occurs in adrenal cortex) [PMID 11583975]
- Pex5 acts causally upstream of or within mitochondrial membrane organization (occurs in cardiac muscle myoblast; occurs in liver) [PMID 11583975]
- Pex5 acts causally upstream of or within mitochondrial membrane organization (occurs in hepatocyte; occurs in renal proximal tubule) [PMID 11583975]
- Pex5 acts causally upstream of or within lipid metabolic process (occurs in Sertoli cell; occurs in seminiferous tubule) [PMID 16484321]
- Pex5 has peroxisome signal sequence receptor activity [PMID 11792727]
Other statements:
- CNS neuron (sensu Vertebrata)
- Pex5 (located in peroxisome) [PMID 11829486]